2'-O-all-cis-5,9,12-octadecatrienoyl-sulfoquinovosyldiacylglycerol (2'-18:3(5,9,12)/18:2(9Z,12Z)/16:0) (cpd30180) in ModelSEED biochemistry

Formed in:
- 2 NADH + O2 + 2 H+ + 2'-O-all-cis-5,9,12-octadecatrienoyl-sulfoquinovosyldiacylglycerol (2'-18:3(5,9,12)/18:1(9Z)/16:0) <=> 2 H2O + 2 NAD + 2'-O-all-cis-5,9,12-octadecatrienoyl-sulfoquinovosyldiacylglycerol (2'-18:3(5,9,12)/18:2(9Z,12Z)/16:0) (rxn34867)
Consumed in:
- 2 NADH + O2 + 2 H+ + 2'-O-all-cis-5,9,12-octadecatrienoyl-sulfoquinovosyldiacylglycerol (2'-18:3(5,9,12)/18:2(9Z,12Z)/16:0) <=> 2 H2O + 2 NAD + 2'-O-all-cis-5,9,12-octadecatrienoyl-sulfoquinovosyldiacylglycerol (2'-18:3(5,9,12)/18:3(9Z,12Z,15Z)/16:0) (rxn34868)